Pathway figure: NLR signaling pathways in diabetic nephropathyThe NLRP3 inflammasome can be activated by the ROS/TXNIP/NADPH oxidase signaling pathway and extracellular ATP, and inhibited by IL-22
Paper: Roles of pattern recognition receptors in diabetic nephropathy . Zhi-feng Zhou, et al. J Zhejiang Univ Sci B. 2020 Mar;21(3):192-203. PMC7086007, F3
Text mining of the figure suggests these Homo sapiens genes: NLRP3, IL22, IL1B, NOD1, NOD2, TXNIP, NLRC5, CARD9, NLRC4

Caption: NLR signaling pathways in diabetic nephropathyThe NLRP3 inflammasome can be activated by the ROS/TXNIP/NADPH oxidase signaling pathway and extracellular ATP, and inhibited by IL-22. Activated NLRP3 can cause excessive amounts of inflammatory cytokines such as IL-1β and IL-18. NOD1/2 can activate MAPKs and NF-κB, and NLRC4 and NLRC5 can also activate NF-κB. In addition, NLPC4 and NLRC5 affect the JNK and TGF-β/Smad pathways, respectively. NLR, nucleotide-binding oligomerization domain (NOD)-like receptor; NLRP3, NLR protein 3; ROS, reactive oxygen species; TXNIP, thioredoxin-interacting protein; NADPH, nicotinamide adenine dinucleotide phosphate; ATP, adenosine triphosphate; IL, interleukin; MAPK, mitogen-activated protein kinase; NF-κB, nuclear factor-κB; NLRC, NLR family caspase recruitment domain (CARD)-containing protein; JNK, c-Jun N-terminal kinase; TGF, transforming growth factor; RICK, receptor interacting protein kinase (RIP)-like-interacting caspase-like apoptosis-regulatory protein (CLARP) kinase; DN, diabetic nephropathy
